Caspofungin-induced CWD regulation by Cas5
Transcriptional regulation of the caspofungin-induced cell wall damage response in Candida albicans. Marienela Y. Heredia, et al. Curr Genet. ;66(6):1059-1068. PMC7724954, F1

Caspofungin-induced CWD regulation by Cas5. Following caspofungin-induced CWD, Cas5 is activated via an unknown regulatory pathway involving dephosphorylation by Glc7. Cytoplasmic Cas5 then translocates into the nucleus to activate transcription. In the nucleus, Cas5 interacts with the SBF complex proteins Swi4 and Swi6 to activate transcription of Cas5-dependent genes. Note that the Cas5 DNA-binding motif is currently unknown. Cas5-dependent gene activation leads to the upregulation of genes involved in cell wall biogenesis/integrity and cellular metabolism, and the downregulation of genes involved in cell cycle progression. Dotted arrows represent unknown or hypothetical processes, while solid arrows indicate confirmed relationships and processes. This figure was adapted from and and created with BioRender. com
